Pathway figure: TGFB ligands signal through the type I and type II TGFB receptors
Paper: TGF-β and immune cells: an important regulatory axis in the tumor microenvironment and progression. Li Yang, et al. Trends Immunol. ;31(6):220-227. PMC2891151, F1
Possible Homo sapiens genes, matched automatically to the figure's text: NODAL, SMAD6, SMURF2, MYC, CDK6, CDK4, CDK2
Possible Mus musculus genes, matched automatically to the figure's text: Nodal, Smad6, Smad7, Smad2, Smad4, Smad3, Smurf2, Smurf1, Myc, Cdk6, Cdk4, Cdk2

Caption: The TGF-β ligands signal through the type I and type II TGF-β receptors. Canonical signaling proceeds with phosphorylation of SMAD2 and SMAD3, which then combine with SMAD4 to enter the nucleus and mediate growth inhibition. TGF-β binding to its receptors activates many non-canonical signaling pathways, including small GTPases (RhoA, PKN, and Rock), p38 kinase and PI3 kinase pathways. These pathways are important in regulating tumor-cell migration and metastasis. In addition, bone morphogenetic proteins (BMPs) signal through SMAD1, SMAD5 or SMAD8, which form complexes with SMAD4, which activate or repress targeted gene transcription that is important for tissue and organ development. Smad 6 and 7 are negative mediators in the TGF-β signaling pathway.
